Relations of Homo sapiens TAGAP in Comparative Toxicogenomics Database, through Pathway Commons

TAGAP is affected by Arsenic [PMID 18414638]; Arsenic Trioxide [PMID 20458559]; Delta(9)-tetrahydrocannabinol [PMID 32103029]; all-trans-retinoic acid [PMID 33167477]; benzo[a]pyrene [PMID 27901495]; bisphenol A [PMID 31601247]; cisplatin [PMID 27594783]; dieldrin [PMID 31068361]; ethyl methanesulfonate [PMID 23649840]; fulvestrant [PMID 31601247]; motexafin gadolinium [PMID 16357179]; paracetamol [PMID 26690555]; zinc acetate [PMID 16357179].